Data on one enzyme class from the literature (BRENDA)

Natural substrates and products:
- CYP4F2 discriminates between tocopherols and phylloquinone in vitro, but alpha-tocopherol does not apparently increase phylloquinone omega-hydroxylation by this mechanism; Rattus norvegicus [Farley 2013]
- the enzyme exhibits tocopherol-omega-hydroxylase activity; Homo sapiens [Parker 2004]
- menaquinone-4 + [reduced NADPH-hemoprotein reductase] + O2 -> omega-hydroxymenaquinone-4 + [oxidized NADPH-hemoprotein reductase] + H2O; Homo sapiens [Edson 2013]
- phylloquinone + [reduced NADPH-hemoprotein reductase] + O2 -> omega-hydroxyphylloquinone + [oxidized NADPH-hemoprotein reductase] + H2O; Homo sapiens, Mus musculus, Rattus norvegicus [Edson 2013, Bardowell 2012, Dhar 2008, Powell 1998, Farley 2013]

Substrates and products:
- 3-hydroxypalmitate + [reduced NADPH-hemoprotein reductase] + O2 -> 3,16-dihydroxypalmitate + [oxidized NADPH-hemoprotein reductase] + H2O; Homo sapiens [Tang 2010, Dhar 2008]
- 3-hydroxystearate + [reduced NADPH-hemoprotein reductase] + O2 -> 3,18-dihydroxystearate + [oxidized NADPH-hemoprotein reductase] + H2O; Homo sapiens [Dhar 2008]
- arachidonic acid + [reduced NADPH-hemoprotein reductase] + O2 -> (5Z,8Z,11Z,14Z)-20-hydroxyeicosatetraenoic acid + [oxidized NADPH-hemoprotein reductase] + H2O; Homo sapiens [Powell 1998]
- arachidonic acid + [reduced NADPH-hemoprotein reductase] + O2 -> 20-hydroxyarachidonic acid + [oxidized NADPH-hemoprotein reductase] + H2O; Homo sapiens [Jin 1998]
- arachidonic acid + [reduced NADPH-hemoprotein reductase] + O2 -> ?; Homo sapiens [Tang 2010]
- gamma-tocopherol + [reduced NADPH-hemoprotein reductase] + O2 -> 13'-hydroxy-gamma-tocopherol + [oxidized NADPH-hemoprotein reductase] + H2O; Rattus norvegicus [Farley 2013]
- leukotriene B4 + [reduced NADPH-hemoprotein reductase] + O2 -> 20-hydroxyleukotriene B4 + [oxidized NADPH-hemoprotein reductase] + H2O; Homo sapiens [Jin 1998]
- oleic acid + [reduced NADPH-hemoprotein reductase] + O2 -> 18-hydroxyoleic acid + [oxidized NADPH-hemoprotein reductase] + H2O; Homo sapiens [Tang 2010]
- palmitic acid + [reduced NADPH-hemoprotein reductase] + O2 -> 16-hydroxypalmitic acid + [oxidized NADPH-hemoprotein reductase] + H2O; Homo sapiens [Tang 2010]

Cofactors:
- NADPH; Homo sapiens, Mus musculus, Rattus norvegicus [Jin 1998, Tang 2010, Zhang 2000, Edson 2013, Bardowell 2012, Dhar 2008, Powell 1998, Farley 2013]

Metals and ions:
- Fe2+ (contains Fe2+); Homo sapiens [Tang 2010]

Inhibitors (-):
- unaffected by lauric acid, palmitic acid, and prostaglandin F2alpha; Homo sapiens [Jin 1998]
- prostaglandin A1; Homo sapiens [Jin 1998]

KM:
- 0.0235 mM for arachidonic acid (pH and temperature not specified in the publication); Homo sapiens [Powell 1998]
- 0.047 mM for palmitic acid (at pH 7.4 and 37°C); Homo sapiens [Tang 2010]
- 0.055 mM for 3-hydroxystearate (in 100 mM potassium phosphate buffer (pH 7.4), at 37°C); Homo sapiens [Dhar 2008]
- 0.0564 mM for 3-hydroxypalmitate (in 100 mM potassium phosphate buffer (pH 7.4), at 37°C); Homo sapiens [Dhar 2008]
- 0.074 mM for 3-hydroxypalmitate (at pH 7.4 and 37°C); Homo sapiens [Tang 2010]
- 0.08 mM for arachidonic acid (at pH 7.4 and 37°C); Homo sapiens [Tang 2010]
- 0.085 mM for oleic acid (at pH 7.4 and 37°C); Homo sapiens [Tang 2010]

kcat:
- 0.009 s-1 for arachidonic acid (at pH 7.4 and 37°C); Homo sapiens [Tang 2010]
- 0.02 s-1 for oleic acid (at pH 7.4 and 37°C); Homo sapiens [Tang 2010]
- 0.03 s-1 for palmitic acid (at pH 7.4 and 37°C); Homo sapiens [Tang 2010]
- 0.458 s-1 for 3-hydroxypalmitate (at pH 7.4 and 37°C); Homo sapiens [Tang 2010]

kcat/KM:
- 0.12 mM-1 s-1 for arachidonic acid (at pH 7.4 and 37°C); Homo sapiens [Tang 2010]
- 0.2 mM-1 s-1 for oleic acid (at pH 7.4 and 37°C); Homo sapiens [Tang 2010]
- 0.63 mM-1 s-1 for palmitic acid (at pH 7.4 and 37°C); Homo sapiens [Tang 2010]
- 6.17 mM-1 s-1 for 3-hydroxypalmitate (at pH 7.4 and 37°C); Homo sapiens [Tang 2010]

Function:
- malfunction (disruption of the CYP4F14 gene causes severe perturbations in vitamin E metabolism); Mus musculus [Bardowell 2012]
- metabolism (CYP4F14 is the major but not the only vitamin E-omega-hydroxylase in mice); Mus musculus [Bardowell 2012]
- physiological function (CYP4F2 is the principle leukotriene B4 omega-hydroxylating enzyme expressed in human liver and plays an important role in regulating circulating as well as hepatic levels of this powerful proinflammatory eicosanoid); Homo sapiens [Jin 1998]

Expression:
- up-regulated (retinoic acid can regulate CYP4F2 gene activity with RXRalpha heterodimers stimulating while RARalpha functioning to repress CYP4F2 gene expression); Homo sapiens [Zhang 2000]

Localisation:
- microsome; Homo sapiens [Jin 1998, Edson 2013]

Source tissue:
- Hep-G2 cell; Homo sapiens [Zhang 2000]
- kidney; Homo sapiens [Zhang 2000, Powell 1998]
- liver; Homo sapiens, Mus musculus, Rattus norvegicus [Parker 2004, Jin 1998, Tang 2010, Zhang 2000, Edson 2013, Bardowell 2012, Powell 1998, Farley 2013]

Subunits:
- x * 50000, SDS-PAGE; Homo sapiens [Tang 2010]
- x * 58000, SDS-PAGE; Mus musculus [Bardowell 2012]

Molecular weight:
- 50000 Da (x * 50000, SDS-PAGE); Homo sapiens [Tang 2010]
- 58000 Da (x * 58000, SDS-PAGE); Mus musculus [Bardowell 2012]

Cloning:
- expressed in Escherichia coli; Homo sapiens [Edson 2013]
- expressed in Escherichia coli BL21 cells; Homo sapiens [Tang 2010]

Purification:
- Ni2+-NTA agarose column chromatography, Biogel HTP hydroxylapatite column chromatography, and aminopropyl SPE column chromatography; Homo sapiens [Tang 2010]
- tryptamine CH-Sepharose column chromatography, DE-53 cellulose column chromatography, and Hypatite C column chromatography; Homo sapiens [Jin 1998]

Enzyme: EC 1.14.14.78: phylloquinone omega-hydroxylase.
Synonyms: CYP4F11, CYP4F14, CYP4F2, cytochrome P450 4F11, EC 1.14.13.194, leukotriene B4 omega-hydroxylase, vitamin K1 omega-hydroxylase
KEGG pathways: Arachidonic acid metabolism
Protein:
- Homo sapiens, Mus musculus, Rattus norvegicus [Parker 2004, Jin 1998, Tang 2010, Zhang 2000, Edson 2013, Bardowell 2012, Dhar 2008, Powell 1998, Farley 2013]
Names used:
- CYP4F11; Homo sapiens [Edson 2013, Dhar 2008]
- CYP4F14; Mus musculus [Bardowell 2012]
- CYP4F2; Homo sapiens, Rattus norvegicus [Parker 2004, Jin 1998, Zhang 2000, Edson 2013, Powell 1998, Farley 2013]
- cytochrome P450 4F11; Homo sapiens [Tang 2010]
- leukotriene B4 omega-hydroxylase; Homo sapiens [Zhang 2000]

References:
[Parker 2004] Parker, R.S.; Sontag, T.J.; Swanson, J.E.; McCormick, C.C. Discovery, characterization, and significance of the cytochrome P450 omega-hydroxylase pathway of vitamin E catabolism (2004), Ann. N. Y. Acad. Sci., 1031, 13-21.
[Jin 1998] Jin, R.; Koop, D.R.; Raucy, J.L.; Lasker, J.M. Role of human CYP4F2 in hepatic catabolism of the proinflammatory agent leukotriene B4 (1998), Arch. Biochem. Biophys., 359, 89-98.
[Tang 2010] Tang, Z.; Salamanca-Pinzon, S.; Wu, Z.; Xiao, Y.; Guengerich, F. Human cytochrome P450 4F11: Heterologous expression in bacteria, purification, and characterization of catalytic function (2010), Arch. Biochem. Biophys., 494, 86-93.
[Zhang 2000] Zhang, X.; Hardwick, J.P. Regulation of CYP4F2 leukotriene B4 omega-hydroxylase by retinoic acids in HepG2 cells (2000), Biochem. Biophys. Res. Commun., 279, 864-871.
[Edson 2013] Edson, K.Z.; Prasad, B.; Unadkat, J.D.; Suhara, Y.; Okano, T.; Guengerich, F.P.; Rettie, A.E. Cytochrome P450-dependent catabolism of vitamin K: omega-hydroxylation catalyzed by human CYP4F2 and CYP4F11 (2013), Biochemistry, 52, 8276-8285.
[Bardowell 2012] Bardowell, S.A.; Duan, F.; Manor, D.; Swanson, J.E.; Parker, R.S. Disruption of mouse cytochrome P450 4F14 (Cyp4f14 gene) causes severe perturbations in vitamin E metabolism (2012), J. Biol. Chem., 287, 26077-26086.
[Dhar 2008] Dhar, M.; Sepkovic, D.W.; Hirani, V.; Magnusson, R.P.; Lasker, J.M. Omega oxidation of 3-hydroxy fatty acids by the human CYP4F gene subfamily enzyme CYP4F11 (2008), J. Lipid Res., 49, 612-624.
[Powell 1998] Powell, P.K.; Wolf, I.; Jin, R.; Lasker, J.M. Metabolism of arachidonic acid to 20-hydroxy-5,8,11,14-eicosatetraenoic acid by P450 enzymes in human liver: involvement of CYP4F2 and CYP4A11 (1998), J. Pharmacol. Exp. Ther., 285, 1327-1336.
[Farley 2013] Farley, S.M.; Leonard, S.W.; Taylor, A.W.; Birringer, M.; Edson, K.Z.; Rettie, A.E.; Traber, M.G. omega-Hydroxylation of phylloquinone by CYP4F2 is not increased by alpha-tocopherol (2013), Mol. Nutr. Food Res., 57, 1785-1793.